Kinetic measurements of one enzymatic reaction
Mycobacterium tuberculosis: methyl-branched lipid omega-hydroxylase (EC 1.14.15.14), cyp124 (P9WPP3). Source: Biochemical and structural characterization of CYP124: a methyl-branched lipid omega-hydroxylase from Mycobacterium tuberculosis (PMID 19933331).
  forward direction

Reaction: Phytanate + CYP124 <-> Enzyme-ligand complex (SABIO-RK)